Enzyme: methylene-fatty-acyl-phospholipid synthase
EC 2.1.1.16
Class: Transferases > Transferring one-carbon groups > Methyltransferases
Systematic name: S-adenosyl-L-methionine:unsaturated-phospholipid methyltransferase (methenylating)
Also called: unsaturated-phospholipid methyltransferase

Reaction:
- S-adenosyl-L-methionine + phospholipid olefinic fatty acid = S-adenosyl-L-homocysteine + phospholipid methylene fatty acid

Reactions in KEGG:
- S-Adenosyl-L-methionine + Phosphatidyl-N-dimethylethanolamine <=> S-Adenosyl-L-homocysteine + Phosphatidylcholine (R01320)
- S-Adenosyl-L-methionine + Phosphatidyl-N-methylethanolamine <=> S-Adenosyl-L-homocysteine + Phosphatidyl-N-dimethylethanolamine (R03424)
- S-Adenosyl-L-methionine + Phospholipid olefinic fatty acid <=> S-Adenosyl-L-homocysteine + Phospholipid methylene fatty acid (R03410)

Substrates:
- S-adenosyl-L-methionine; phospholipid olefinic fatty acid

Products:
- S-adenosyl-L-homocysteine; phospholipid methylene fatty acid

Comment:
- The enzyme transfers a methyl group to the 10-position of a Delta-olefinic acyl chain in phosphatidylglycerol or phosphatidylinositol or, more slowly, phosphatidylethanolamine; subsequent proton transfer produces a 10-methylene group (cf. EC 2.1.1.79 cyclopropane-fatty-acyl-phospholipid synthase).

History:
- EC 2.1.1.16 created 1972, modified 1986

References:
- Akamatsu Y and Law JH. Enzymatic alkylenation of phospholipid fatty acid chains by extracts of Mycobacterium phlei. J Biol Chem 245:701-8 (1970) PMID:4313604
